Organism: Escherichia coli O8 (strain IAI1)

Sub-pathway: dimethylallyl diphosphate from (2E)-4-hydroxy-3-methylbutenyl diphosphate
Step 1 of 1: 4-hydroxy-3-methylbut-2-enyl diphosphate reductase, gene ispH (ECIAI1_0030), UniProt B7M0C5, EC 1.17.7.4
  isopentenyl diphosphate + 2 oxidized [2Fe-2S]-[ferredoxin] + H2O = (2E)-4-hydroxy-3-methylbut-2-enyl diphosphate + 2 reduced [2Fe-2S]-[ferredoxin] + 2 H(+) [RHEA:24488]
  dimethylallyl diphosphate + 2 oxidized [2Fe-2S]-[ferredoxin] + H2O = (2E)-4-hydroxy-3-methylbut-2-enyl diphosphate + 2 reduced [2Fe-2S]-[ferredoxin] + 2 H(+) [RHEA:24825]
  Cofactors: [4Fe-4S] cluster
  Evidence for the pathway: by sequence model

Sub-pathway: dimethylallyl diphosphate from isopentenyl diphosphate
Step 1 of 1: Isopentenyl-diphosphate Delta-isomerase, gene idi (ECIAI1_3008), UniProt B7LYF3, EC 5.3.3.2
  isopentenyl diphosphate = dimethylallyl diphosphate [RHEA:23284]
  Cofactors: Mg(2+), Mn(2+)
  Location: Cytoplasm
  Function: Catalyzes the 1,3-allylic rearrangement of the homoallylic substrate isopentenyl (IPP) to its highly electrophilic allylic isomer, dimethylallyl diphosphate (DMAPP).
  Evidence for the pathway: by sequence model

Pathway: dimethylallyl diphosphate biosynthesis (isoprenoid biosynthesis) in Escherichia coli O8 (strain IAI1).
